4-(5-benzo(1,3)dioxol-5-yl-4-pyridin-2-yl-1H-imidazol-2-yl)benzamide (part 50 of 119)
Homo sapiens, Comparative Toxicogenomics Database, MeSH C459179

- [NOG protein co-treated with entinostat co-treated with dorsomorphin co-treated with 4-(5-benzo(1,3)dioxol-5-yl-4-pyridin-2-yl-1H-imidazol-2-yl)benzamide] results in increased expression of HENMT1 mRNA (PMID 27188386)
- [NOG protein co-treated with entinostat co-treated with dorsomorphin co-treated with 4-(5-benzo(1,3)dioxol-5-yl-4-pyridin-2-yl-1H-imidazol-2-yl)benzamide] results in decreased expression of HEPH mRNA (PMID 27188386)
- [NOG protein co-treated with entinostat co-treated with dorsomorphin co-treated with 4-(5-benzo(1,3)dioxol-5-yl-4-pyridin-2-yl-1H-imidazol-2-yl)benzamide] results in increased expression of HERC5 mRNA (PMID 27188386)
- [NOG protein co-treated with mercuric bromide co-treated with dorsomorphin co-treated with 4-(5-benzo(1,3)dioxol-5-yl-4-pyridin-2-yl-1H-imidazol-2-yl)benzamide] results in increased expression of HERC5 mRNA (PMID 27188386)
- [NOG protein co-treated with Panobinostat co-treated with dorsomorphin co-treated with 4-(5-benzo(1,3)dioxol-5-yl-4-pyridin-2-yl-1H-imidazol-2-yl)benzamide] results in increased expression of HERC5 mRNA (PMID 27188386)
- [NOG protein co-treated with p-Chloromercuribenzoic Acid co-treated with dorsomorphin co-treated with 4-(5-benzo(1,3)dioxol-5-yl-4-pyridin-2-yl-1H-imidazol-2-yl)benzamide] results in increased expression of HERC5 mRNA (PMID 27188386)
- [NOG protein co-treated with trichostatin A co-treated with dorsomorphin co-treated with 4-(5-benzo(1,3)dioxol-5-yl-4-pyridin-2-yl-1H-imidazol-2-yl)benzamide] results in increased expression of HERC5 mRNA (PMID 27188386)
- [NOG protein co-treated with Valproic Acid co-treated with dorsomorphin co-treated with 4-(5-benzo(1,3)dioxol-5-yl-4-pyridin-2-yl-1H-imidazol-2-yl)benzamide] results in increased expression of HERC5 mRNA (PMID 27188386)
- [NOG protein co-treated with entinostat co-treated with dorsomorphin co-treated with 4-(5-benzo(1,3)dioxol-5-yl-4-pyridin-2-yl-1H-imidazol-2-yl)benzamide] results in increased expression of HERC6 mRNA (PMID 27188386)
- [NOG protein co-treated with Valproic Acid co-treated with dorsomorphin co-treated with 4-(5-benzo(1,3)dioxol-5-yl-4-pyridin-2-yl-1H-imidazol-2-yl)benzamide] results in increased expression of HERC6 mRNA (PMID 27188386)
- [NOG protein co-treated with mercuric bromide co-treated with dorsomorphin co-treated with 4-(5-benzo(1,3)dioxol-5-yl-4-pyridin-2-yl-1H-imidazol-2-yl)benzamide] results in increased expression of HERPUD1 mRNA (PMID 27188386)
- [NOG protein co-treated with p-Chloromercuribenzoic Acid co-treated with dorsomorphin co-treated with 4-(5-benzo(1,3)dioxol-5-yl-4-pyridin-2-yl-1H-imidazol-2-yl)benzamide] results in increased expression of HERPUD1 mRNA (PMID 27188386)
- [NOG protein co-treated with Phenylmercuric Acetate co-treated with dorsomorphin co-treated with 4-(5-benzo(1,3)dioxol-5-yl-4-pyridin-2-yl-1H-imidazol-2-yl)benzamide] results in increased expression of HERPUD1 mRNA (PMID 27188386)
- [NOG protein co-treated with Valproic Acid co-treated with dorsomorphin co-treated with 4-(5-benzo(1,3)dioxol-5-yl-4-pyridin-2-yl-1H-imidazol-2-yl)benzamide] results in increased expression of HERPUD1 mRNA (PMID 27188386)
- [NOG protein co-treated with trichostatin A co-treated with dorsomorphin co-treated with 4-(5-benzo(1,3)dioxol-5-yl-4-pyridin-2-yl-1H-imidazol-2-yl)benzamide] results in decreased expression of HERPUD2 mRNA (PMID 27188386)
- [NOG protein co-treated with p-Chloromercuribenzoic Acid co-treated with dorsomorphin co-treated with 4-(5-benzo(1,3)dioxol-5-yl-4-pyridin-2-yl-1H-imidazol-2-yl)benzamide] results in decreased expression of HES1 mRNA (PMID 27188386)
- [NOG protein co-treated with Phenylmercuric Acetate co-treated with dorsomorphin co-treated with 4-(5-benzo(1,3)dioxol-5-yl-4-pyridin-2-yl-1H-imidazol-2-yl)benzamide] results in decreased expression of HES1 mRNA (PMID 27188386)
- [NOG protein co-treated with Valproic Acid co-treated with dorsomorphin co-treated with 4-(5-benzo(1,3)dioxol-5-yl-4-pyridin-2-yl-1H-imidazol-2-yl)benzamide] results in increased expression of HES1 mRNA (PMID 27188386)
- [NOG protein co-treated with Panobinostat co-treated with dorsomorphin co-treated with 4-(5-benzo(1,3)dioxol-5-yl-4-pyridin-2-yl-1H-imidazol-2-yl)benzamide] results in increased expression of HES2 mRNA (PMID 27188386)
- [NOG protein co-treated with belinostat co-treated with dorsomorphin co-treated with 4-(5-benzo(1,3)dioxol-5-yl-4-pyridin-2-yl-1H-imidazol-2-yl)benzamide] results in decreased expression of HES5 mRNA (PMID 27188386)
- [NOG protein co-treated with entinostat co-treated with dorsomorphin co-treated with 4-(5-benzo(1,3)dioxol-5-yl-4-pyridin-2-yl-1H-imidazol-2-yl)benzamide] results in decreased expression of HES5 mRNA (PMID 27188386)
- [NOG protein co-treated with mercuric bromide co-treated with dorsomorphin co-treated with 4-(5-benzo(1,3)dioxol-5-yl-4-pyridin-2-yl-1H-imidazol-2-yl)benzamide] results in decreased expression of HES5 mRNA (PMID 27188386)
- [NOG protein co-treated with Panobinostat co-treated with dorsomorphin co-treated with 4-(5-benzo(1,3)dioxol-5-yl-4-pyridin-2-yl-1H-imidazol-2-yl)benzamide] results in decreased expression of HES5 mRNA (PMID 27188386)
- [NOG protein co-treated with p-Chloromercuribenzoic Acid co-treated with dorsomorphin co-treated with 4-(5-benzo(1,3)dioxol-5-yl-4-pyridin-2-yl-1H-imidazol-2-yl)benzamide] results in decreased expression of HES5 mRNA (PMID 27188386)
- [NOG protein co-treated with Phenylmercuric Acetate co-treated with dorsomorphin co-treated with 4-(5-benzo(1,3)dioxol-5-yl-4-pyridin-2-yl-1H-imidazol-2-yl)benzamide] results in decreased expression of HES5 mRNA (PMID 27188386)
- [NOG protein co-treated with trichostatin A co-treated with dorsomorphin co-treated with 4-(5-benzo(1,3)dioxol-5-yl-4-pyridin-2-yl-1H-imidazol-2-yl)benzamide] results in decreased expression of HES5 mRNA (PMID 27188386)
- [NOG protein co-treated with Valproic Acid co-treated with dorsomorphin co-treated with 4-(5-benzo(1,3)dioxol-5-yl-4-pyridin-2-yl-1H-imidazol-2-yl)benzamide] results in decreased expression of HES5 mRNA (PMID 27188386)
- [NOG protein co-treated with Vorinostat co-treated with dorsomorphin co-treated with 4-(5-benzo(1,3)dioxol-5-yl-4-pyridin-2-yl-1H-imidazol-2-yl)benzamide] results in decreased expression of HES5 mRNA (PMID 27188386)
- [NOG protein co-treated with Phenylmercuric Acetate co-treated with dorsomorphin co-treated with 4-(5-benzo(1,3)dioxol-5-yl-4-pyridin-2-yl-1H-imidazol-2-yl)benzamide] results in decreased expression of HES6 mRNA (PMID 27188386)
- 4-(5-benzo(1,3)dioxol-5-yl-4-pyridin-2-yl-1H-imidazol-2-yl)benzamide promotes the reaction [Chir 99021 results in increased expression of HES7 mRNA] (PMID 31711903)
- Tretinoin inhibits the reaction [4-(5-benzo(1,3)dioxol-5-yl-4-pyridin-2-yl-1H-imidazol-2-yl)benzamide promotes the reaction [Chir 99021 results in increased expression of HES7 mRNA]] (PMID 31711903)
- [NOG protein co-treated with belinostat co-treated with dorsomorphin co-treated with 4-(5-benzo(1,3)dioxol-5-yl-4-pyridin-2-yl-1H-imidazol-2-yl)benzamide] results in decreased expression of HESX1 mRNA (PMID 27188386)
- [NOG protein co-treated with entinostat co-treated with dorsomorphin co-treated with 4-(5-benzo(1,3)dioxol-5-yl-4-pyridin-2-yl-1H-imidazol-2-yl)benzamide] results in decreased expression of HESX1 mRNA (PMID 27188386)
- [NOG protein co-treated with Panobinostat co-treated with dorsomorphin co-treated with 4-(5-benzo(1,3)dioxol-5-yl-4-pyridin-2-yl-1H-imidazol-2-yl)benzamide] results in decreased expression of HESX1 mRNA (PMID 27188386)
- [NOG protein co-treated with Phenylmercuric Acetate co-treated with dorsomorphin co-treated with 4-(5-benzo(1,3)dioxol-5-yl-4-pyridin-2-yl-1H-imidazol-2-yl)benzamide] results in decreased expression of HESX1 mRNA (PMID 27188386)
- [NOG protein co-treated with trichostatin A co-treated with dorsomorphin co-treated with 4-(5-benzo(1,3)dioxol-5-yl-4-pyridin-2-yl-1H-imidazol-2-yl)benzamide] results in decreased expression of HESX1 mRNA (PMID 27188386)
- [NOG protein co-treated with Valproic Acid co-treated with dorsomorphin co-treated with 4-(5-benzo(1,3)dioxol-5-yl-4-pyridin-2-yl-1H-imidazol-2-yl)benzamide] results in decreased expression of HESX1 mRNA (PMID 27188386)
- [NOG protein co-treated with mercuric bromide co-treated with dorsomorphin co-treated with 4-(5-benzo(1,3)dioxol-5-yl-4-pyridin-2-yl-1H-imidazol-2-yl)benzamide] results in increased expression of HEXA mRNA (PMID 27188386)
- [NOG protein co-treated with Phenylmercuric Acetate co-treated with dorsomorphin co-treated with 4-(5-benzo(1,3)dioxol-5-yl-4-pyridin-2-yl-1H-imidazol-2-yl)benzamide] results in decreased expression of HEXD mRNA (PMID 27188386)
- [NOG protein co-treated with entinostat co-treated with dorsomorphin co-treated with 4-(5-benzo(1,3)dioxol-5-yl-4-pyridin-2-yl-1H-imidazol-2-yl)benzamide] results in decreased expression of HEY1 mRNA (PMID 27188386)
- [NOG protein co-treated with belinostat co-treated with dorsomorphin co-treated with 4-(5-benzo(1,3)dioxol-5-yl-4-pyridin-2-yl-1H-imidazol-2-yl)benzamide] results in increased expression of HEY2 mRNA (PMID 27188386)
- [NOG protein co-treated with entinostat co-treated with dorsomorphin co-treated with 4-(5-benzo(1,3)dioxol-5-yl-4-pyridin-2-yl-1H-imidazol-2-yl)benzamide] results in increased expression of HEY2 mRNA (PMID 27188386)
- [NOG protein co-treated with Panobinostat co-treated with dorsomorphin co-treated with 4-(5-benzo(1,3)dioxol-5-yl-4-pyridin-2-yl-1H-imidazol-2-yl)benzamide] results in increased expression of HEY2 mRNA (PMID 27188386)
- [NOG protein co-treated with Valproic Acid co-treated with dorsomorphin co-treated with 4-(5-benzo(1,3)dioxol-5-yl-4-pyridin-2-yl-1H-imidazol-2-yl)benzamide] results in increased expression of HEY2 mRNA (PMID 27188386)
- [NOG protein co-treated with Phenylmercuric Acetate co-treated with dorsomorphin co-treated with 4-(5-benzo(1,3)dioxol-5-yl-4-pyridin-2-yl-1H-imidazol-2-yl)benzamide] results in decreased expression of HEYL mRNA (PMID 27188386)
- [NOG protein co-treated with trichostatin A co-treated with dorsomorphin co-treated with 4-(5-benzo(1,3)dioxol-5-yl-4-pyridin-2-yl-1H-imidazol-2-yl)benzamide] results in decreased expression of HFM1 mRNA (PMID 27188386)
- [NOG protein co-treated with trichostatin A co-treated with dorsomorphin co-treated with 4-(5-benzo(1,3)dioxol-5-yl-4-pyridin-2-yl-1H-imidazol-2-yl)benzamide] results in increased expression of HGF mRNA (PMID 27188386)
- [NOG protein co-treated with Valproic Acid co-treated with dorsomorphin co-treated with 4-(5-benzo(1,3)dioxol-5-yl-4-pyridin-2-yl-1H-imidazol-2-yl)benzamide] results in increased expression of HGF mRNA (PMID 27188386)
- [NOG protein co-treated with Vorinostat co-treated with dorsomorphin co-treated with 4-(5-benzo(1,3)dioxol-5-yl-4-pyridin-2-yl-1H-imidazol-2-yl)benzamide] results in increased expression of HGF mRNA (PMID 27188386)
- [NOG protein co-treated with entinostat co-treated with dorsomorphin co-treated with 4-(5-benzo(1,3)dioxol-5-yl-4-pyridin-2-yl-1H-imidazol-2-yl)benzamide] results in decreased expression of HGSNAT mRNA (PMID 27188386)
- [NOG protein co-treated with mercuric bromide co-treated with dorsomorphin co-treated with 4-(5-benzo(1,3)dioxol-5-yl-4-pyridin-2-yl-1H-imidazol-2-yl)benzamide] results in decreased expression of HGSNAT mRNA (PMID 27188386)
- [NOG protein co-treated with Valproic Acid co-treated with dorsomorphin co-treated with 4-(5-benzo(1,3)dioxol-5-yl-4-pyridin-2-yl-1H-imidazol-2-yl)benzamide] results in decreased expression of HGSNAT mRNA (PMID 27188386)
- [NOG protein co-treated with entinostat co-treated with dorsomorphin co-treated with 4-(5-benzo(1,3)dioxol-5-yl-4-pyridin-2-yl-1H-imidazol-2-yl)benzamide] results in decreased expression of HHAT mRNA (PMID 27188386)
- [NOG protein co-treated with belinostat co-treated with dorsomorphin co-treated with 4-(5-benzo(1,3)dioxol-5-yl-4-pyridin-2-yl-1H-imidazol-2-yl)benzamide] results in increased expression of HHEX mRNA (PMID 27188386)
- [NOG protein co-treated with entinostat co-treated with dorsomorphin co-treated with 4-(5-benzo(1,3)dioxol-5-yl-4-pyridin-2-yl-1H-imidazol-2-yl)benzamide] results in increased expression of HHEX mRNA (PMID 27188386)
- [NOG protein co-treated with Phenylmercuric Acetate co-treated with dorsomorphin co-treated with 4-(5-benzo(1,3)dioxol-5-yl-4-pyridin-2-yl-1H-imidazol-2-yl)benzamide] results in decreased expression of HHEX mRNA (PMID 27188386)
- [NOG protein co-treated with Panobinostat co-treated with dorsomorphin co-treated with 4-(5-benzo(1,3)dioxol-5-yl-4-pyridin-2-yl-1H-imidazol-2-yl)benzamide] results in increased expression of HHIP mRNA (PMID 27188386)
- [NOG protein co-treated with Phenylmercuric Acetate co-treated with dorsomorphin co-treated with 4-(5-benzo(1,3)dioxol-5-yl-4-pyridin-2-yl-1H-imidazol-2-yl)benzamide] results in increased expression of HHIP mRNA (PMID 27188386)
- [NOG protein co-treated with trichostatin A co-treated with dorsomorphin co-treated with 4-(5-benzo(1,3)dioxol-5-yl-4-pyridin-2-yl-1H-imidazol-2-yl)benzamide] results in increased expression of HHIP mRNA (PMID 27188386)
- [NOG protein co-treated with Valproic Acid co-treated with dorsomorphin co-treated with 4-(5-benzo(1,3)dioxol-5-yl-4-pyridin-2-yl-1H-imidazol-2-yl)benzamide] results in increased expression of HHIP mRNA (PMID 27188386)
- [NOG protein co-treated with Valproic Acid co-treated with dorsomorphin co-treated with 4-(5-benzo(1,3)dioxol-5-yl-4-pyridin-2-yl-1H-imidazol-2-yl)benzamide] results in increased expression of HHIP-AS1 mRNA (PMID 27188386)
- [NOG protein co-treated with Phenylmercuric Acetate co-treated with dorsomorphin co-treated with 4-(5-benzo(1,3)dioxol-5-yl-4-pyridin-2-yl-1H-imidazol-2-yl)benzamide] results in increased expression of HHIPL2 mRNA (PMID 27188386)
- [NOG protein co-treated with Valproic Acid co-treated with dorsomorphin co-treated with 4-(5-benzo(1,3)dioxol-5-yl-4-pyridin-2-yl-1H-imidazol-2-yl)benzamide] results in increased expression of HHIPL2 mRNA (PMID 27188386)
- [NOG protein co-treated with Phenylmercuric Acetate co-treated with dorsomorphin co-treated with 4-(5-benzo(1,3)dioxol-5-yl-4-pyridin-2-yl-1H-imidazol-2-yl)benzamide] results in decreased expression of HIBADH mRNA (PMID 27188386)
- [NOG protein co-treated with mercuric bromide co-treated with dorsomorphin co-treated with 4-(5-benzo(1,3)dioxol-5-yl-4-pyridin-2-yl-1H-imidazol-2-yl)benzamide] results in decreased expression of HIF3A mRNA (PMID 27188386)
- [NOG protein co-treated with p-Chloromercuribenzoic Acid co-treated with dorsomorphin co-treated with 4-(5-benzo(1,3)dioxol-5-yl-4-pyridin-2-yl-1H-imidazol-2-yl)benzamide] results in decreased expression of HIF3A mRNA (PMID 27188386)
- [NOG protein co-treated with Phenylmercuric Acetate co-treated with dorsomorphin co-treated with 4-(5-benzo(1,3)dioxol-5-yl-4-pyridin-2-yl-1H-imidazol-2-yl)benzamide] results in decreased expression of HIF3A mRNA (PMID 27188386)
- [NOG protein co-treated with trichostatin A co-treated with dorsomorphin co-treated with 4-(5-benzo(1,3)dioxol-5-yl-4-pyridin-2-yl-1H-imidazol-2-yl)benzamide] results in decreased expression of HIF3A mRNA (PMID 27188386)
- [NOG protein co-treated with Valproic Acid co-treated with dorsomorphin co-treated with 4-(5-benzo(1,3)dioxol-5-yl-4-pyridin-2-yl-1H-imidazol-2-yl)benzamide] results in decreased expression of HIF3A mRNA (PMID 27188386)
- [NOG protein co-treated with trichostatin A co-treated with dorsomorphin co-treated with 4-(5-benzo(1,3)dioxol-5-yl-4-pyridin-2-yl-1H-imidazol-2-yl)benzamide] results in decreased expression of HINT3 mRNA (PMID 27188386)
- [NOG protein co-treated with trichostatin A co-treated with dorsomorphin co-treated with 4-(5-benzo(1,3)dioxol-5-yl-4-pyridin-2-yl-1H-imidazol-2-yl)benzamide] results in decreased expression of HIP1 mRNA (PMID 27188386)
- [NOG protein co-treated with trichostatin A co-treated with dorsomorphin co-treated with 4-(5-benzo(1,3)dioxol-5-yl-4-pyridin-2-yl-1H-imidazol-2-yl)benzamide] results in increased expression of HIRA mRNA (PMID 27188386)
- [NOG protein co-treated with mercuric bromide co-treated with dorsomorphin co-treated with 4-(5-benzo(1,3)dioxol-5-yl-4-pyridin-2-yl-1H-imidazol-2-yl)benzamide] results in decreased expression of HIVEP1 mRNA (PMID 27188386)
- [NOG protein co-treated with Valproic Acid co-treated with dorsomorphin co-treated with 4-(5-benzo(1,3)dioxol-5-yl-4-pyridin-2-yl-1H-imidazol-2-yl)benzamide] results in decreased expression of HIVEP1 mRNA (PMID 27188386)
- [NOG protein co-treated with entinostat co-treated with dorsomorphin co-treated with 4-(5-benzo(1,3)dioxol-5-yl-4-pyridin-2-yl-1H-imidazol-2-yl)benzamide] results in decreased expression of HIVEP2 mRNA (PMID 27188386)
- [NOG protein co-treated with Vorinostat co-treated with dorsomorphin co-treated with 4-(5-benzo(1,3)dioxol-5-yl-4-pyridin-2-yl-1H-imidazol-2-yl)benzamide] results in decreased expression of HIVEP2 mRNA (PMID 27188386)
- [NOG protein co-treated with entinostat co-treated with dorsomorphin co-treated with 4-(5-benzo(1,3)dioxol-5-yl-4-pyridin-2-yl-1H-imidazol-2-yl)benzamide] results in decreased expression of HIVEP3 mRNA (PMID 27188386)
- [NOG protein co-treated with entinostat co-treated with dorsomorphin co-treated with 4-(5-benzo(1,3)dioxol-5-yl-4-pyridin-2-yl-1H-imidazol-2-yl)benzamide] results in increased expression of HK1 mRNA (PMID 27188386)
- [NOG protein co-treated with Panobinostat co-treated with dorsomorphin co-treated with 4-(5-benzo(1,3)dioxol-5-yl-4-pyridin-2-yl-1H-imidazol-2-yl)benzamide] results in increased expression of HK1 mRNA (PMID 27188386)
- [NOG protein co-treated with trichostatin A co-treated with dorsomorphin co-treated with 4-(5-benzo(1,3)dioxol-5-yl-4-pyridin-2-yl-1H-imidazol-2-yl)benzamide] results in increased expression of HK1 mRNA (PMID 27188386)
- [NOG protein co-treated with Valproic Acid co-treated with dorsomorphin co-treated with 4-(5-benzo(1,3)dioxol-5-yl-4-pyridin-2-yl-1H-imidazol-2-yl)benzamide] results in increased expression of HK1 mRNA (PMID 27188386)
- [NOG protein co-treated with trichostatin A co-treated with dorsomorphin co-treated with 4-(5-benzo(1,3)dioxol-5-yl-4-pyridin-2-yl-1H-imidazol-2-yl)benzamide] results in increased expression of HK2 mRNA (PMID 27188386)
- [NOG protein co-treated with Vorinostat co-treated with dorsomorphin co-treated with 4-(5-benzo(1,3)dioxol-5-yl-4-pyridin-2-yl-1H-imidazol-2-yl)benzamide] results in increased expression of HK2 mRNA (PMID 27188386)
- [NOG protein co-treated with Phenylmercuric Acetate co-treated with dorsomorphin co-treated with 4-(5-benzo(1,3)dioxol-5-yl-4-pyridin-2-yl-1H-imidazol-2-yl)benzamide] results in increased expression of HLA-B mRNA (PMID 27188386)
- [NOG protein co-treated with Valproic Acid co-treated with dorsomorphin co-treated with 4-(5-benzo(1,3)dioxol-5-yl-4-pyridin-2-yl-1H-imidazol-2-yl)benzamide] results in increased expression of HLA-B mRNA (PMID 27188386)
- [NOG protein co-treated with Phenylmercuric Acetate co-treated with dorsomorphin co-treated with 4-(5-benzo(1,3)dioxol-5-yl-4-pyridin-2-yl-1H-imidazol-2-yl)benzamide] results in increased expression of HLA-C mRNA (PMID 27188386)
- [NOG protein co-treated with Valproic Acid co-treated with dorsomorphin co-treated with 4-(5-benzo(1,3)dioxol-5-yl-4-pyridin-2-yl-1H-imidazol-2-yl)benzamide] results in increased expression of HLA-C mRNA (PMID 27188386)
- [NOG protein co-treated with entinostat co-treated with dorsomorphin co-treated with 4-(5-benzo(1,3)dioxol-5-yl-4-pyridin-2-yl-1H-imidazol-2-yl)benzamide] results in increased expression of HLA-DMA mRNA (PMID 27188386)
- [NOG protein co-treated with mercuric bromide co-treated with dorsomorphin co-treated with 4-(5-benzo(1,3)dioxol-5-yl-4-pyridin-2-yl-1H-imidazol-2-yl)benzamide] results in decreased expression of HLA-DMA mRNA (PMID 27188386)
- [NOG protein co-treated with Panobinostat co-treated with dorsomorphin co-treated with 4-(5-benzo(1,3)dioxol-5-yl-4-pyridin-2-yl-1H-imidazol-2-yl)benzamide] results in increased expression of HLA-DMA mRNA (PMID 27188386)
- [NOG protein co-treated with trichostatin A co-treated with dorsomorphin co-treated with 4-(5-benzo(1,3)dioxol-5-yl-4-pyridin-2-yl-1H-imidazol-2-yl)benzamide] results in increased expression of HLA-DMA mRNA (PMID 27188386)
- [NOG protein co-treated with Valproic Acid co-treated with dorsomorphin co-treated with 4-(5-benzo(1,3)dioxol-5-yl-4-pyridin-2-yl-1H-imidazol-2-yl)benzamide] results in increased expression of HLA-DMA mRNA (PMID 27188386)
- [NOG protein co-treated with Vorinostat co-treated with dorsomorphin co-treated with 4-(5-benzo(1,3)dioxol-5-yl-4-pyridin-2-yl-1H-imidazol-2-yl)benzamide] results in increased expression of HLA-DMA mRNA (PMID 27188386)
- [NOG protein co-treated with belinostat co-treated with dorsomorphin co-treated with 4-(5-benzo(1,3)dioxol-5-yl-4-pyridin-2-yl-1H-imidazol-2-yl)benzamide] results in decreased expression of HLA-DMB mRNA (PMID 27188386)
- [NOG protein co-treated with mercuric bromide co-treated with dorsomorphin co-treated with 4-(5-benzo(1,3)dioxol-5-yl-4-pyridin-2-yl-1H-imidazol-2-yl)benzamide] results in decreased expression of HLA-DMB mRNA (PMID 27188386)
- [NOG protein co-treated with Phenylmercuric Acetate co-treated with dorsomorphin co-treated with 4-(5-benzo(1,3)dioxol-5-yl-4-pyridin-2-yl-1H-imidazol-2-yl)benzamide] results in decreased expression of HLA-DMB mRNA (PMID 27188386)
- [NOG protein co-treated with mercuric bromide co-treated with dorsomorphin co-treated with 4-(5-benzo(1,3)dioxol-5-yl-4-pyridin-2-yl-1H-imidazol-2-yl)benzamide] results in decreased expression of HLA-DOA mRNA (PMID 27188386)
- [NOG protein co-treated with p-Chloromercuribenzoic Acid co-treated with dorsomorphin co-treated with 4-(5-benzo(1,3)dioxol-5-yl-4-pyridin-2-yl-1H-imidazol-2-yl)benzamide] results in decreased expression of HLA-DOA mRNA (PMID 27188386)
- [NOG protein co-treated with Phenylmercuric Acetate co-treated with dorsomorphin co-treated with 4-(5-benzo(1,3)dioxol-5-yl-4-pyridin-2-yl-1H-imidazol-2-yl)benzamide] results in decreased expression of HLA-DOA mRNA (PMID 27188386)
- [NOG protein co-treated with Vorinostat co-treated with dorsomorphin co-treated with 4-(5-benzo(1,3)dioxol-5-yl-4-pyridin-2-yl-1H-imidazol-2-yl)benzamide] results in increased expression of HLA-DPA1 mRNA (PMID 27188386)
- [NOG protein co-treated with belinostat co-treated with dorsomorphin co-treated with 4-(5-benzo(1,3)dioxol-5-yl-4-pyridin-2-yl-1H-imidazol-2-yl)benzamide] results in increased expression of HLA-DPB2 mRNA (PMID 27188386)
- [NOG protein co-treated with entinostat co-treated with dorsomorphin co-treated with 4-(5-benzo(1,3)dioxol-5-yl-4-pyridin-2-yl-1H-imidazol-2-yl)benzamide] results in increased expression of HLA-DPB2 mRNA (PMID 27188386)
- [NOG protein co-treated with Panobinostat co-treated with dorsomorphin co-treated with 4-(5-benzo(1,3)dioxol-5-yl-4-pyridin-2-yl-1H-imidazol-2-yl)benzamide] results in increased expression of HLA-DPB2 mRNA (PMID 27188386)
- [NOG protein co-treated with Valproic Acid co-treated with dorsomorphin co-treated with 4-(5-benzo(1,3)dioxol-5-yl-4-pyridin-2-yl-1H-imidazol-2-yl)benzamide] results in increased expression of HLA-DPB2 mRNA (PMID 27188386)
- [NOG protein co-treated with Panobinostat co-treated with dorsomorphin co-treated with 4-(5-benzo(1,3)dioxol-5-yl-4-pyridin-2-yl-1H-imidazol-2-yl)benzamide] results in increased expression of HLA-DQB1 mRNA (PMID 27188386)
- [NOG protein co-treated with Valproic Acid co-treated with dorsomorphin co-treated with 4-(5-benzo(1,3)dioxol-5-yl-4-pyridin-2-yl-1H-imidazol-2-yl)benzamide] results in increased expression of HLA-DQB1 mRNA (PMID 27188386)
- [NOG protein co-treated with Phenylmercuric Acetate co-treated with dorsomorphin co-treated with 4-(5-benzo(1,3)dioxol-5-yl-4-pyridin-2-yl-1H-imidazol-2-yl)benzamide] results in decreased expression of HLA-DRA mRNA (PMID 27188386)
- [NOG protein co-treated with Valproic Acid co-treated with dorsomorphin co-treated with 4-(5-benzo(1,3)dioxol-5-yl-4-pyridin-2-yl-1H-imidazol-2-yl)benzamide] results in increased expression of HLA-F mRNA (PMID 27188386)
- [NOG protein co-treated with Phenylmercuric Acetate co-treated with dorsomorphin co-treated with 4-(5-benzo(1,3)dioxol-5-yl-4-pyridin-2-yl-1H-imidazol-2-yl)benzamide] results in increased expression of HLA-G mRNA (PMID 27188386)
- [NOG protein co-treated with Valproic Acid co-treated with dorsomorphin co-treated with 4-(5-benzo(1,3)dioxol-5-yl-4-pyridin-2-yl-1H-imidazol-2-yl)benzamide] results in increased expression of HLA-G mRNA (PMID 27188386)
- [NOG protein co-treated with trichostatin A co-treated with dorsomorphin co-treated with 4-(5-benzo(1,3)dioxol-5-yl-4-pyridin-2-yl-1H-imidazol-2-yl)benzamide] results in increased expression of HMCN1 mRNA (PMID 27188386)
- [NOG protein co-treated with Valproic Acid co-treated with dorsomorphin co-treated with 4-(5-benzo(1,3)dioxol-5-yl-4-pyridin-2-yl-1H-imidazol-2-yl)benzamide] results in increased expression of HMCN1 mRNA (PMID 27188386)
- [NOG protein co-treated with trichostatin A co-treated with dorsomorphin co-treated with 4-(5-benzo(1,3)dioxol-5-yl-4-pyridin-2-yl-1H-imidazol-2-yl)benzamide] results in increased expression of HMGA2 mRNA (PMID 27188386)
- [NOG protein co-treated with Valproic Acid co-treated with dorsomorphin co-treated with 4-(5-benzo(1,3)dioxol-5-yl-4-pyridin-2-yl-1H-imidazol-2-yl)benzamide] results in increased expression of HMGA2 mRNA (PMID 27188386)
- [NOG protein co-treated with entinostat co-treated with dorsomorphin co-treated with 4-(5-benzo(1,3)dioxol-5-yl-4-pyridin-2-yl-1H-imidazol-2-yl)benzamide] results in decreased expression of HMGCLL1 mRNA (PMID 27188386)
- [NOG protein co-treated with Panobinostat co-treated with dorsomorphin co-treated with 4-(5-benzo(1,3)dioxol-5-yl-4-pyridin-2-yl-1H-imidazol-2-yl)benzamide] results in decreased expression of HMGCLL1 mRNA (PMID 27188386)
- [NOG protein co-treated with p-Chloromercuribenzoic Acid co-treated with dorsomorphin co-treated with 4-(5-benzo(1,3)dioxol-5-yl-4-pyridin-2-yl-1H-imidazol-2-yl)benzamide] results in decreased expression of HMGCLL1 mRNA (PMID 27188386)
- [NOG protein co-treated with trichostatin A co-treated with dorsomorphin co-treated with 4-(5-benzo(1,3)dioxol-5-yl-4-pyridin-2-yl-1H-imidazol-2-yl)benzamide] results in decreased expression of HMGCLL1 mRNA (PMID 27188386)
- [NOG protein co-treated with Phenylmercuric Acetate co-treated with dorsomorphin co-treated with 4-(5-benzo(1,3)dioxol-5-yl-4-pyridin-2-yl-1H-imidazol-2-yl)benzamide] results in decreased expression of HMGCR mRNA (PMID 27188386)
- [NOG protein co-treated with entinostat co-treated with dorsomorphin co-treated with 4-(5-benzo(1,3)dioxol-5-yl-4-pyridin-2-yl-1H-imidazol-2-yl)benzamide] results in decreased expression of HMGCS1 mRNA (PMID 27188386)
- [NOG protein co-treated with mercuric bromide co-treated with dorsomorphin co-treated with 4-(5-benzo(1,3)dioxol-5-yl-4-pyridin-2-yl-1H-imidazol-2-yl)benzamide] results in decreased expression of HMGCS1 mRNA (PMID 27188386)
- [NOG protein co-treated with p-Chloromercuribenzoic Acid co-treated with dorsomorphin co-treated with 4-(5-benzo(1,3)dioxol-5-yl-4-pyridin-2-yl-1H-imidazol-2-yl)benzamide] results in decreased expression of HMGCS1 mRNA (PMID 27188386)
- [NOG protein co-treated with Phenylmercuric Acetate co-treated with dorsomorphin co-treated with 4-(5-benzo(1,3)dioxol-5-yl-4-pyridin-2-yl-1H-imidazol-2-yl)benzamide] results in decreased expression of HMGCS1 mRNA (PMID 27188386)
- [NOG protein co-treated with Valproic Acid co-treated with dorsomorphin co-treated with 4-(5-benzo(1,3)dioxol-5-yl-4-pyridin-2-yl-1H-imidazol-2-yl)benzamide] results in increased expression of HMGCS2 mRNA (PMID 27188386)
- [NOG protein co-treated with Valproic Acid co-treated with dorsomorphin co-treated with 4-(5-benzo(1,3)dioxol-5-yl-4-pyridin-2-yl-1H-imidazol-2-yl)benzamide] results in decreased expression of HMGN3-AS1 mRNA (PMID 27188386)
- [NOG protein co-treated with Valproic Acid co-treated with dorsomorphin co-treated with 4-(5-benzo(1,3)dioxol-5-yl-4-pyridin-2-yl-1H-imidazol-2-yl)benzamide] results in increased expression of HMGN5 mRNA (PMID 27188386)
- [NOG protein co-treated with Phenylmercuric Acetate co-treated with dorsomorphin co-treated with 4-(5-benzo(1,3)dioxol-5-yl-4-pyridin-2-yl-1H-imidazol-2-yl)benzamide] results in decreased expression of HMMR-AS1 mRNA (PMID 27188386)
- [4-(5-benzo(1,3)dioxol-5-yl-4-pyridin-2-yl-1H-imidazol-2-yl)benzamide co-treated with erastin] results in increased expression of HMOX1 protein (PMID 30804470)
- [NOG protein co-treated with entinostat co-treated with dorsomorphin co-treated with 4-(5-benzo(1,3)dioxol-5-yl-4-pyridin-2-yl-1H-imidazol-2-yl)benzamide] results in increased expression of HMOX1 mRNA (PMID 27188386)
- [NOG protein co-treated with mercuric bromide co-treated with dorsomorphin co-treated with 4-(5-benzo(1,3)dioxol-5-yl-4-pyridin-2-yl-1H-imidazol-2-yl)benzamide] results in increased expression of HMOX1 mRNA (PMID 27188386)
- [NOG protein co-treated with Panobinostat co-treated with dorsomorphin co-treated with 4-(5-benzo(1,3)dioxol-5-yl-4-pyridin-2-yl-1H-imidazol-2-yl)benzamide] results in increased expression of HMOX1 mRNA (PMID 27188386)
- [NOG protein co-treated with p-Chloromercuribenzoic Acid co-treated with dorsomorphin co-treated with 4-(5-benzo(1,3)dioxol-5-yl-4-pyridin-2-yl-1H-imidazol-2-yl)benzamide] results in increased expression of HMOX1 mRNA (PMID 27188386)
- [NOG protein co-treated with Phenylmercuric Acetate co-treated with dorsomorphin co-treated with 4-(5-benzo(1,3)dioxol-5-yl-4-pyridin-2-yl-1H-imidazol-2-yl)benzamide] results in increased expression of HMOX1 mRNA (PMID 27188386)
- [NOG protein co-treated with Valproic Acid co-treated with dorsomorphin co-treated with 4-(5-benzo(1,3)dioxol-5-yl-4-pyridin-2-yl-1H-imidazol-2-yl)benzamide] results in increased expression of HMOX1 mRNA (PMID 27188386)
